alpha-pinene (part 24 of 25)
Homo sapiens, Comparative Toxicogenomics Database, MeSH C005451

- [Acrolein co-treated with methacrylaldehyde co-treated with alpha-pinene co-treated with Ozone] results in increased oxidation of VPS33A mRNA (PMID 32699268)
- [Air Pollutants results in increased abundance of [Acrolein co-treated with methacrylaldehyde co-treated with alpha-pinene co-treated with Ozone]] which results in increased oxidation of VPS33A mRNA (PMID 32699268)
- [Acrolein co-treated with methacrylaldehyde co-treated with alpha-pinene co-treated with Ozone] results in increased oxidation of VPS33B mRNA (PMID 32699268)
- [Air Pollutants results in increased abundance of [Acrolein co-treated with methacrylaldehyde co-treated with alpha-pinene co-treated with Ozone]] which results in increased oxidation of VPS33B mRNA (PMID 32699268)
- [Acrolein co-treated with methacrylaldehyde co-treated with alpha-pinene co-treated with Ozone] results in increased oxidation of VPS41 mRNA (PMID 32699268)
- [Air Pollutants results in increased abundance of [Acrolein co-treated with methacrylaldehyde co-treated with alpha-pinene co-treated with Ozone]] which results in increased oxidation of VPS41 mRNA (PMID 32699268)
- [Acrolein co-treated with methacrylaldehyde co-treated with alpha-pinene co-treated with Ozone] results in decreased expression of and results in increased oxidation of VPS8 mRNA (PMID 32699268)
- [Air Pollutants results in increased abundance of [Acrolein co-treated with methacrylaldehyde co-treated with alpha-pinene co-treated with Ozone]] which results in decreased expression of and results in increased oxidation of VPS8 mRNA (PMID 32699268)
- [Acrolein co-treated with methacrylaldehyde co-treated with alpha-pinene co-treated with Ozone] results in decreased expression of WASF1 mRNA (PMID 32699268)
- [Air Pollutants results in increased abundance of [Acrolein co-treated with methacrylaldehyde co-treated with alpha-pinene co-treated with Ozone]] which results in decreased expression of WASF1 mRNA (PMID 32699268)
- [Acrolein co-treated with methacrylaldehyde co-treated with alpha-pinene co-treated with Ozone] results in decreased expression of WASH5P mRNA (PMID 32699268)
- [Air Pollutants results in increased abundance of [Acrolein co-treated with methacrylaldehyde co-treated with alpha-pinene co-treated with Ozone]] which results in decreased expression of WASH5P mRNA (PMID 32699268)
- [Acrolein co-treated with methacrylaldehyde co-treated with alpha-pinene co-treated with Ozone] results in increased oxidation of WASHC2A mRNA (PMID 32699268)
- [Air Pollutants results in increased abundance of [Acrolein co-treated with methacrylaldehyde co-treated with alpha-pinene co-treated with Ozone]] which results in increased oxidation of WASHC2A mRNA (PMID 32699268)
- [Acrolein co-treated with methacrylaldehyde co-treated with alpha-pinene co-treated with Ozone] results in increased oxidation of WASHC2C mRNA (PMID 32699268)
- [Air Pollutants results in increased abundance of [Acrolein co-treated with methacrylaldehyde co-treated with alpha-pinene co-treated with Ozone]] which results in increased oxidation of WASHC2C mRNA (PMID 32699268)
- [Acrolein co-treated with methacrylaldehyde co-treated with alpha-pinene co-treated with Ozone] results in increased oxidation of WASHC3 mRNA (PMID 32699268)
- [Air Pollutants results in increased abundance of [Acrolein co-treated with methacrylaldehyde co-treated with alpha-pinene co-treated with Ozone]] which results in increased oxidation of WASHC3 mRNA (PMID 32699268)
- [Acrolein co-treated with methacrylaldehyde co-treated with alpha-pinene co-treated with Ozone] results in decreased expression of WDCP mRNA (PMID 32699268)
- [Air Pollutants results in increased abundance of [Acrolein co-treated with methacrylaldehyde co-treated with alpha-pinene co-treated with Ozone]] which results in decreased expression of WDCP mRNA (PMID 32699268)
- [Acrolein co-treated with methacrylaldehyde co-treated with alpha-pinene co-treated with Ozone] results in decreased expression of WDFY2 mRNA (PMID 32699268)
- [Air Pollutants results in increased abundance of [Acrolein co-treated with methacrylaldehyde co-treated with alpha-pinene co-treated with Ozone]] which results in decreased expression of WDFY2 mRNA (PMID 32699268)
- [Acrolein co-treated with methacrylaldehyde co-treated with alpha-pinene co-treated with Ozone] results in increased expression of and results in increased oxidation of WDR1 mRNA (PMID 32699268)
- [Air Pollutants results in increased abundance of [Acrolein co-treated with methacrylaldehyde co-treated with alpha-pinene co-treated with Ozone]] which results in increased expression of and results in increased oxidation of WDR1 mRNA (PMID 32699268)
- [Acrolein co-treated with methacrylaldehyde co-treated with alpha-pinene co-treated with Ozone] results in increased oxidation of WDR11 mRNA (PMID 32699268)
- [Air Pollutants results in increased abundance of [Acrolein co-treated with methacrylaldehyde co-treated with alpha-pinene co-treated with Ozone]] which results in increased oxidation of WDR11 mRNA (PMID 32699268)
- [Acrolein co-treated with methacrylaldehyde co-treated with alpha-pinene co-treated with Ozone] results in increased oxidation of WDR13 mRNA (PMID 32699268)
- [Air Pollutants results in increased abundance of [Acrolein co-treated with methacrylaldehyde co-treated with alpha-pinene co-treated with Ozone]] which results in increased oxidation of WDR13 mRNA (PMID 32699268)
- [Acrolein co-treated with methacrylaldehyde co-treated with alpha-pinene co-treated with Ozone] results in increased oxidation of WDR18 mRNA (PMID 32699268)
- [Air Pollutants results in increased abundance of [Acrolein co-treated with methacrylaldehyde co-treated with alpha-pinene co-treated with Ozone]] which results in increased oxidation of WDR18 mRNA (PMID 32699268)
- [Acrolein co-treated with methacrylaldehyde co-treated with alpha-pinene co-treated with Ozone] affects the expression of WDR37 mRNA (PMID 32699268)
- [Air Pollutants results in increased abundance of [Acrolein co-treated with methacrylaldehyde co-treated with alpha-pinene co-treated with Ozone]] which affects the expression of WDR37 mRNA (PMID 32699268)
- [Acrolein co-treated with methacrylaldehyde co-treated with alpha-pinene co-treated with Ozone] results in increased expression of WDR4 mRNA (PMID 32699268)
- [Air Pollutants results in increased abundance of [Acrolein co-treated with methacrylaldehyde co-treated with alpha-pinene co-treated with Ozone]] which results in increased expression of WDR4 mRNA (PMID 32699268)
- [Acrolein co-treated with methacrylaldehyde co-treated with alpha-pinene co-treated with Ozone] results in increased oxidation of WDR43 mRNA (PMID 32699268)
- [Air Pollutants results in increased abundance of [Acrolein co-treated with methacrylaldehyde co-treated with alpha-pinene co-treated with Ozone]] which results in increased oxidation of WDR43 mRNA (PMID 32699268)
- [Acrolein co-treated with methacrylaldehyde co-treated with alpha-pinene co-treated with Ozone] results in decreased expression of WDR44 mRNA (PMID 32699268)
- [Air Pollutants results in increased abundance of [Acrolein co-treated with methacrylaldehyde co-treated with alpha-pinene co-treated with Ozone]] which results in decreased expression of WDR44 mRNA (PMID 32699268)
- [Acrolein co-treated with methacrylaldehyde co-treated with alpha-pinene co-treated with Ozone] results in increased oxidation of WDR45B mRNA (PMID 32699268)
- [Air Pollutants results in increased abundance of [Acrolein co-treated with methacrylaldehyde co-treated with alpha-pinene co-treated with Ozone]] which results in increased oxidation of WDR45B mRNA (PMID 32699268)
- [Acrolein co-treated with methacrylaldehyde co-treated with alpha-pinene co-treated with Ozone] results in increased oxidation of WDR47 mRNA (PMID 32699268)
- [Air Pollutants results in increased abundance of [Acrolein co-treated with methacrylaldehyde co-treated with alpha-pinene co-treated with Ozone]] which results in increased oxidation of WDR47 mRNA (PMID 32699268)
- [Acrolein co-treated with methacrylaldehyde co-treated with alpha-pinene co-treated with Ozone] results in increased oxidation of WDR6 mRNA (PMID 32699268)
- [Air Pollutants results in increased abundance of [Acrolein co-treated with methacrylaldehyde co-treated with alpha-pinene co-treated with Ozone]] which results in increased oxidation of WDR6 mRNA (PMID 32699268)
- [Acrolein co-treated with methacrylaldehyde co-treated with alpha-pinene co-treated with Ozone] results in increased expression of WDR75 mRNA (PMID 32699268)
- [Air Pollutants results in increased abundance of [Acrolein co-treated with methacrylaldehyde co-treated with alpha-pinene co-treated with Ozone]] which results in increased expression of WDR75 mRNA (PMID 32699268)
- [Acrolein co-treated with methacrylaldehyde co-treated with alpha-pinene co-treated with Ozone] results in increased oxidation of WDR90 mRNA (PMID 32699268)
- [Air Pollutants results in increased abundance of [Acrolein co-treated with methacrylaldehyde co-treated with alpha-pinene co-treated with Ozone]] which results in increased oxidation of WDR90 mRNA (PMID 32699268)
- [Acrolein co-treated with methacrylaldehyde co-treated with alpha-pinene co-treated with Ozone] results in increased expression of WDSUB1 mRNA (PMID 32699268)
- [Air Pollutants results in increased abundance of [Acrolein co-treated with methacrylaldehyde co-treated with alpha-pinene co-treated with Ozone]] which results in increased expression of WDSUB1 mRNA (PMID 32699268)
- [Acrolein co-treated with methacrylaldehyde co-treated with alpha-pinene co-treated with Ozone] results in increased oxidation of WLS mRNA (PMID 32699268)
- [Air Pollutants results in increased abundance of [Acrolein co-treated with methacrylaldehyde co-treated with alpha-pinene co-treated with Ozone]] which results in increased oxidation of WLS mRNA (PMID 32699268)
- [Acrolein co-treated with methacrylaldehyde co-treated with alpha-pinene co-treated with Ozone] affects the expression of WNT5A mRNA (PMID 32699268)
- [Air Pollutants results in increased abundance of [Acrolein co-treated with methacrylaldehyde co-treated with alpha-pinene co-treated with Ozone]] which affects the expression of WNT5A mRNA (PMID 32699268)
- [Acrolein co-treated with methacrylaldehyde co-treated with alpha-pinene co-treated with Ozone] results in increased oxidation of WSB2 mRNA (PMID 32699268)
- [Air Pollutants results in increased abundance of [Acrolein co-treated with methacrylaldehyde co-treated with alpha-pinene co-treated with Ozone]] which results in increased oxidation of WSB2 mRNA (PMID 32699268)
- [Acrolein co-treated with methacrylaldehyde co-treated with alpha-pinene co-treated with Ozone] results in increased oxidation of WWP2 mRNA (PMID 32699268)
- [Air Pollutants results in increased abundance of [Acrolein co-treated with methacrylaldehyde co-treated with alpha-pinene co-treated with Ozone]] which results in increased oxidation of WWP2 mRNA (PMID 32699268)
- [Acrolein co-treated with methacrylaldehyde co-treated with alpha-pinene co-treated with Ozone] results in increased oxidation of XBP1 mRNA (PMID 32699268)
- [Air Pollutants results in increased abundance of [Acrolein co-treated with methacrylaldehyde co-treated with alpha-pinene co-treated with Ozone]] which results in increased oxidation of XBP1 mRNA (PMID 32699268)
- [Acrolein co-treated with methacrylaldehyde co-treated with alpha-pinene co-treated with Ozone] results in decreased expression of XIAP mRNA (PMID 32699268)
- [Air Pollutants results in increased abundance of [Acrolein co-treated with methacrylaldehyde co-treated with alpha-pinene co-treated with Ozone]] which results in decreased expression of XIAP mRNA (PMID 32699268)
- [Acrolein co-treated with methacrylaldehyde co-treated with alpha-pinene co-treated with Ozone] results in increased oxidation of XPC mRNA (PMID 32699268)
- [Air Pollutants results in increased abundance of [Acrolein co-treated with methacrylaldehyde co-treated with alpha-pinene co-treated with Ozone]] which results in increased oxidation of XPC mRNA (PMID 32699268)
- [Acrolein co-treated with methacrylaldehyde co-treated with alpha-pinene co-treated with Ozone] results in increased oxidation of XPNPEP1 mRNA (PMID 32699268)
- [Air Pollutants results in increased abundance of [Acrolein co-treated with methacrylaldehyde co-treated with alpha-pinene co-treated with Ozone]] which results in increased oxidation of XPNPEP1 mRNA (PMID 32699268)
- [Acrolein co-treated with methacrylaldehyde co-treated with alpha-pinene co-treated with Ozone] results in increased oxidation of XPO1 mRNA (PMID 32699268)
- [Air Pollutants results in increased abundance of [Acrolein co-treated with methacrylaldehyde co-treated with alpha-pinene co-treated with Ozone]] which results in increased oxidation of XPO1 mRNA (PMID 32699268)
- [Acrolein co-treated with methacrylaldehyde co-treated with alpha-pinene co-treated with Ozone] results in increased oxidation of XPO4 mRNA (PMID 32699268)
- [Air Pollutants results in increased abundance of [Acrolein co-treated with methacrylaldehyde co-treated with alpha-pinene co-treated with Ozone]] which results in increased oxidation of XPO4 mRNA (PMID 32699268)
- [Acrolein co-treated with methacrylaldehyde co-treated with alpha-pinene co-treated with Ozone] results in increased expression of XPO5 mRNA (PMID 32699268)
- [Air Pollutants results in increased abundance of [Acrolein co-treated with methacrylaldehyde co-treated with alpha-pinene co-treated with Ozone]] which results in increased expression of XPO5 mRNA (PMID 32699268)
- [Acrolein co-treated with methacrylaldehyde co-treated with alpha-pinene co-treated with Ozone] results in increased oxidation of XPO6 mRNA (PMID 32699268)
- [Air Pollutants results in increased abundance of [Acrolein co-treated with methacrylaldehyde co-treated with alpha-pinene co-treated with Ozone]] which results in increased oxidation of XPO6 mRNA (PMID 32699268)
- [Acrolein co-treated with methacrylaldehyde co-treated with alpha-pinene co-treated with Ozone] results in increased oxidation of XPO7 mRNA (PMID 32699268)
- [Air Pollutants results in increased abundance of [Acrolein co-treated with methacrylaldehyde co-treated with alpha-pinene co-treated with Ozone]] which results in increased oxidation of XPO7 mRNA (PMID 32699268)
- [Acrolein co-treated with methacrylaldehyde co-treated with alpha-pinene co-treated with Ozone] results in increased oxidation of XRCC2 mRNA (PMID 32699268)
- [Air Pollutants results in increased abundance of [Acrolein co-treated with methacrylaldehyde co-treated with alpha-pinene co-treated with Ozone]] which results in increased oxidation of XRCC2 mRNA (PMID 32699268)
- [Acrolein co-treated with methacrylaldehyde co-treated with alpha-pinene co-treated with Ozone] results in increased oxidation of XRCC6 mRNA (PMID 32699268)
- [Air Pollutants results in increased abundance of [Acrolein co-treated with methacrylaldehyde co-treated with alpha-pinene co-treated with Ozone]] which results in increased oxidation of XRCC6 mRNA (PMID 32699268)
- [Acrolein co-treated with methacrylaldehyde co-treated with alpha-pinene co-treated with Ozone] results in decreased expression of YAF2 mRNA (PMID 32699268)
- [Air Pollutants results in increased abundance of [Acrolein co-treated with methacrylaldehyde co-treated with alpha-pinene co-treated with Ozone]] which results in decreased expression of YAF2 mRNA (PMID 32699268)
- [Acrolein co-treated with methacrylaldehyde co-treated with alpha-pinene co-treated with Ozone] results in decreased expression of and results in increased oxidation of YAP1 mRNA (PMID 32699268)
- [Air Pollutants results in increased abundance of [Acrolein co-treated with methacrylaldehyde co-treated with alpha-pinene co-treated with Ozone]] which results in decreased expression of and results in increased oxidation of YAP1 mRNA (PMID 32699268)
- [Acrolein co-treated with methacrylaldehyde co-treated with alpha-pinene co-treated with Ozone] results in decreased expression of YBX3 mRNA (PMID 32699268)
- [Air Pollutants results in increased abundance of [Acrolein co-treated with methacrylaldehyde co-treated with alpha-pinene co-treated with Ozone]] which results in decreased expression of YBX3 mRNA (PMID 32699268)
- [Acrolein co-treated with methacrylaldehyde co-treated with alpha-pinene co-treated with Ozone] results in increased oxidation of YES1 mRNA (PMID 32699268)
- [Air Pollutants results in increased abundance of [Acrolein co-treated with methacrylaldehyde co-treated with alpha-pinene co-treated with Ozone]] which results in increased oxidation of YES1 mRNA (PMID 32699268)
- [Acrolein co-treated with methacrylaldehyde co-treated with alpha-pinene co-treated with Ozone] results in increased oxidation of YIF1B mRNA (PMID 32699268)
- [Air Pollutants results in increased abundance of [Acrolein co-treated with methacrylaldehyde co-treated with alpha-pinene co-treated with Ozone]] which results in increased oxidation of YIF1B mRNA (PMID 32699268)
- [Acrolein co-treated with methacrylaldehyde co-treated with alpha-pinene co-treated with Ozone] results in increased expression of YPEL5 mRNA (PMID 32699268)
- [Air Pollutants results in increased abundance of [Acrolein co-treated with methacrylaldehyde co-treated with alpha-pinene co-treated with Ozone]] which results in increased expression of YPEL5 mRNA (PMID 32699268)
- [Acrolein co-treated with methacrylaldehyde co-treated with alpha-pinene co-treated with Ozone] results in increased expression of YTHDC1 mRNA (PMID 32699268)
- [Air Pollutants results in increased abundance of [Acrolein co-treated with methacrylaldehyde co-treated with alpha-pinene co-treated with Ozone]] which results in increased expression of YTHDC1 mRNA (PMID 32699268)
- [Acrolein co-treated with methacrylaldehyde co-treated with alpha-pinene co-treated with Ozone] results in increased oxidation of YWHAZ mRNA (PMID 32699268)
- [Air Pollutants results in increased abundance of [Acrolein co-treated with methacrylaldehyde co-treated with alpha-pinene co-treated with Ozone]] which results in increased oxidation of YWHAZ mRNA (PMID 32699268)
- [Acrolein co-treated with methacrylaldehyde co-treated with alpha-pinene co-treated with Ozone] results in increased oxidation of YY1 mRNA (PMID 32699268)
- [Air Pollutants results in increased abundance of [Acrolein co-treated with methacrylaldehyde co-treated with alpha-pinene co-treated with Ozone]] which results in increased oxidation of YY1 mRNA (PMID 32699268)
- [Acrolein co-treated with methacrylaldehyde co-treated with alpha-pinene co-treated with Ozone] results in decreased expression of YY1AP1 mRNA (PMID 32699268)
- [Air Pollutants results in increased abundance of [Acrolein co-treated with methacrylaldehyde co-treated with alpha-pinene co-treated with Ozone]] which results in decreased expression of YY1AP1 mRNA (PMID 32699268)
- [Acrolein co-treated with methacrylaldehyde co-treated with alpha-pinene co-treated with Ozone] results in decreased expression of and results in increased oxidation of ZBED1 mRNA (PMID 32699268)
- [Air Pollutants results in increased abundance of [Acrolein co-treated with methacrylaldehyde co-treated with alpha-pinene co-treated with Ozone]] which results in decreased expression of and results in increased oxidation of ZBED1 mRNA (PMID 32699268)
- [Acrolein co-treated with methacrylaldehyde co-treated with alpha-pinene co-treated with Ozone] results in decreased expression of ZBED6 mRNA (PMID 32699268)
- [Air Pollutants results in increased abundance of [Acrolein co-treated with methacrylaldehyde co-treated with alpha-pinene co-treated with Ozone]] which results in decreased expression of ZBED6 mRNA (PMID 32699268)
- [Acrolein co-treated with methacrylaldehyde co-treated with alpha-pinene co-treated with Ozone] results in increased oxidation of ZBTB22 mRNA (PMID 32699268)
- [Air Pollutants results in increased abundance of [Acrolein co-treated with methacrylaldehyde co-treated with alpha-pinene co-treated with Ozone]] which results in increased oxidation of ZBTB22 mRNA (PMID 32699268)
- [Acrolein co-treated with methacrylaldehyde co-treated with alpha-pinene co-treated with Ozone] results in decreased expression of ZBTB40 mRNA (PMID 32699268)
- [Air Pollutants results in increased abundance of [Acrolein co-treated with methacrylaldehyde co-treated with alpha-pinene co-treated with Ozone]] which results in decreased expression of ZBTB40 mRNA (PMID 32699268)
- [Acrolein co-treated with methacrylaldehyde co-treated with alpha-pinene co-treated with Ozone] results in decreased expression of ZBTB41 mRNA (PMID 32699268)
- [Air Pollutants results in increased abundance of [Acrolein co-treated with methacrylaldehyde co-treated with alpha-pinene co-treated with Ozone]] which results in decreased expression of ZBTB41 mRNA (PMID 32699268)
- [Acrolein co-treated with methacrylaldehyde co-treated with alpha-pinene co-treated with Ozone] results in decreased expression of and results in increased oxidation of ZBTB43 mRNA (PMID 32699268)
- [Air Pollutants results in increased abundance of [Acrolein co-treated with methacrylaldehyde co-treated with alpha-pinene co-treated with Ozone]] which results in decreased expression of and results in increased oxidation of ZBTB43 mRNA (PMID 32699268)
- [Acrolein co-treated with methacrylaldehyde co-treated with alpha-pinene co-treated with Ozone] results in decreased expression of ZC3H11A mRNA (PMID 32699268)
- [Air Pollutants results in increased abundance of [Acrolein co-treated with methacrylaldehyde co-treated with alpha-pinene co-treated with Ozone]] which results in decreased expression of ZC3H11A mRNA (PMID 32699268)
- [Acrolein co-treated with methacrylaldehyde co-treated with alpha-pinene co-treated with Ozone] results in decreased expression of ZC3H12A mRNA (PMID 32699268)
- [Air Pollutants results in increased abundance of [Acrolein co-treated with methacrylaldehyde co-treated with alpha-pinene co-treated with Ozone]] which results in decreased expression of ZC3H12A mRNA (PMID 32699268)
- [Acrolein co-treated with methacrylaldehyde co-treated with alpha-pinene co-treated with Ozone] results in decreased expression of ZC3H12C mRNA (PMID 32699268)
- [Air Pollutants results in increased abundance of [Acrolein co-treated with methacrylaldehyde co-treated with alpha-pinene co-treated with Ozone]] which results in decreased expression of ZC3H12C mRNA (PMID 32699268)
- [Acrolein co-treated with methacrylaldehyde co-treated with alpha-pinene co-treated with Ozone] results in increased oxidation of ZC3H7A mRNA (PMID 32699268)
- [Air Pollutants results in increased abundance of [Acrolein co-treated with methacrylaldehyde co-treated with alpha-pinene co-treated with Ozone]] which results in increased oxidation of ZC3H7A mRNA (PMID 32699268)
- [Acrolein co-treated with methacrylaldehyde co-treated with alpha-pinene co-treated with Ozone] results in increased expression of ZC3HC1 mRNA (PMID 32699268)
- [Air Pollutants results in increased abundance of [Acrolein co-treated with methacrylaldehyde co-treated with alpha-pinene co-treated with Ozone]] which results in increased expression of ZC3HC1 mRNA (PMID 32699268)
- [Acrolein co-treated with methacrylaldehyde co-treated with alpha-pinene co-treated with Ozone] results in decreased expression of ZCCHC7 mRNA (PMID 32699268)
- [Air Pollutants results in increased abundance of [Acrolein co-treated with methacrylaldehyde co-treated with alpha-pinene co-treated with Ozone]] which results in decreased expression of ZCCHC7 mRNA (PMID 32699268)
- [Acrolein co-treated with methacrylaldehyde co-treated with alpha-pinene co-treated with Ozone] results in increased oxidation of ZDBF2 mRNA (PMID 32699268)
- [Air Pollutants results in increased abundance of [Acrolein co-treated with methacrylaldehyde co-treated with alpha-pinene co-treated with Ozone]] which results in increased oxidation of ZDBF2 mRNA (PMID 32699268)
- [Acrolein co-treated with methacrylaldehyde co-treated with alpha-pinene co-treated with Ozone] results in increased oxidation of ZDHHC20 mRNA (PMID 32699268)
- [Air Pollutants results in increased abundance of [Acrolein co-treated with methacrylaldehyde co-treated with alpha-pinene co-treated with Ozone]] which results in increased oxidation of ZDHHC20 mRNA (PMID 32699268)
- [Acrolein co-treated with methacrylaldehyde co-treated with alpha-pinene co-treated with Ozone] results in increased oxidation of ZDHHC5 mRNA (PMID 32699268)
- [Air Pollutants results in increased abundance of [Acrolein co-treated with methacrylaldehyde co-treated with alpha-pinene co-treated with Ozone]] which results in increased oxidation of ZDHHC5 mRNA (PMID 32699268)
- [Acrolein co-treated with methacrylaldehyde co-treated with alpha-pinene co-treated with Ozone] results in decreased expression of and results in increased oxidation of ZEB1 mRNA (PMID 32699268)
- [Air Pollutants results in increased abundance of [Acrolein co-treated with methacrylaldehyde co-treated with alpha-pinene co-treated with Ozone]] which results in decreased expression of and results in increased oxidation of ZEB1 mRNA (PMID 32699268)
- [Acrolein co-treated with methacrylaldehyde co-treated with alpha-pinene co-treated with Ozone] results in increased oxidation of ZEB2 mRNA (PMID 32699268)
- [Air Pollutants results in increased abundance of [Acrolein co-treated with methacrylaldehyde co-treated with alpha-pinene co-treated with Ozone]] which results in increased oxidation of ZEB2 mRNA (PMID 32699268)
- [Acrolein co-treated with methacrylaldehyde co-treated with alpha-pinene co-treated with Ozone] results in increased expression of ZFAND1 mRNA (PMID 32699268)
- [Air Pollutants results in increased abundance of [Acrolein co-treated with methacrylaldehyde co-treated with alpha-pinene co-treated with Ozone]] which results in increased expression of ZFAND1 mRNA (PMID 32699268)
- [Acrolein co-treated with methacrylaldehyde co-treated with alpha-pinene co-treated with Ozone] results in increased oxidation of ZFAND2B mRNA (PMID 32699268)
- [Air Pollutants results in increased abundance of [Acrolein co-treated with methacrylaldehyde co-treated with alpha-pinene co-treated with Ozone]] which results in increased oxidation of ZFAND2B mRNA (PMID 32699268)
- [Acrolein co-treated with methacrylaldehyde co-treated with alpha-pinene co-treated with Ozone] results in decreased expression of ZFAND5 mRNA (PMID 32699268)
- [Air Pollutants results in increased abundance of [Acrolein co-treated with methacrylaldehyde co-treated with alpha-pinene co-treated with Ozone]] which results in decreased expression of ZFAND5 mRNA (PMID 32699268)
- [Acrolein co-treated with methacrylaldehyde co-treated with alpha-pinene co-treated with Ozone] affects the expression of ZFAT mRNA (PMID 32699268)
- [Air Pollutants results in increased abundance of [Acrolein co-treated with methacrylaldehyde co-treated with alpha-pinene co-treated with Ozone]] which affects the expression of ZFAT mRNA (PMID 32699268)
- [Acrolein co-treated with methacrylaldehyde co-treated with alpha-pinene co-treated with Ozone] results in increased oxidation of ZFC3H1 mRNA (PMID 32699268)
- [Air Pollutants results in increased abundance of [Acrolein co-treated with methacrylaldehyde co-treated with alpha-pinene co-treated with Ozone]] which results in increased oxidation of ZFC3H1 mRNA (PMID 32699268)
- [Acrolein co-treated with methacrylaldehyde co-treated with alpha-pinene co-treated with Ozone] results in decreased expression of ZFP1 mRNA (PMID 32699268)
- [Air Pollutants results in increased abundance of [Acrolein co-treated with methacrylaldehyde co-treated with alpha-pinene co-treated with Ozone]] which results in decreased expression of ZFP1 mRNA (PMID 32699268)
- [Acrolein co-treated with methacrylaldehyde co-treated with alpha-pinene co-treated with Ozone] results in decreased expression of ZFP69 mRNA (PMID 32699268)
- [Air Pollutants results in increased abundance of [Acrolein co-treated with methacrylaldehyde co-treated with alpha-pinene co-treated with Ozone]] which results in decreased expression of ZFP69 mRNA (PMID 32699268)
- [Acrolein co-treated with methacrylaldehyde co-treated with alpha-pinene co-treated with Ozone] affects the expression of ZFYVE19 mRNA (PMID 32699268)
- [Air Pollutants results in increased abundance of [Acrolein co-treated with methacrylaldehyde co-treated with alpha-pinene co-treated with Ozone]] which affects the expression of ZFYVE19 mRNA (PMID 32699268)
- [Acrolein co-treated with methacrylaldehyde co-treated with alpha-pinene co-treated with Ozone] results in decreased expression of and results in increased oxidation of ZFYVE26 mRNA (PMID 32699268)
- [Air Pollutants results in increased abundance of [Acrolein co-treated with methacrylaldehyde co-treated with alpha-pinene co-treated with Ozone]] which results in decreased expression of and results in increased oxidation of ZFYVE26 mRNA (PMID 32699268)
